# DAPK2 (death associated protein kinase 2)

Organism: Homo sapiens
Source: PhosphoSitePlus regulatory sites

Modified sites with a known effect (2):
- S318 phosphorylation: VRRRWKLsFSIVSLC | function: molecular association, regulation | process: apoptosis, altered; apoptosis, inhibited | protein binding: DAPK2 (disrupted); CAMK1A (disrupted); Calmodulin (disrupted) | PMID 11230133; 34413451
- T369 phosphorylation: HPRRRSStS______ | function: molecular association, regulation; phosphorylation | protein binding: 14-3-3 gamma (induced); Calmodulin (disrupted); DAPK2 (induced) | note: binding to 14-3-3 gamma induces DAPK2 dimerization, inhibits CaM-DAPK2 binding and DAPK2 dephosphorylation | PMID 34413451

Protein type: EC 2.7.11.1; KINASE; Kinase, protein; Protein kinase, CAMK; Protein kinase, Ser/Thr (non-receptor)
UniProt: Q9UIK4
